One subsystem of iE2348C_1286, a genome-scale metabolic model of Escherichia coli O127:H6 str. E2348/69: 15 reactions and 10 genes.

1. Murein polymerizing transglycosylase
   2 Undecaprenyl-diphospho-N-acetylmuramoyl-(N-acetylglucosamine)-L-ala-D-glu-meso-2,6-diaminopimeloyl-D-ala-D-ala [cytosol] -> 2 H+ [cytosol] + Two linked disacharide pentapeptide murein units (uncrosslinked, middle of chain) [periplasm] + 2 Undecaprenyl diphosphate [cytosol]
   Genes: (E2348C_RS19535 and E2348C_RS06190) or (E2348C_RS00785 and E2348C_RS06190) or (E2348C_RS06190 and E2348C_RS15015)

2. Murein L,D-carboxypeptidase (murein5p5p) (periplasm), EC 3.4.17.13
   H2O + Two linked disacharide pentapeptide murein units (uncrosslinked, middle of chain) -> D-Alanyl-D-alanine + Two linked disacharide pentapeptide and tripeptide murein units (uncrosslinked, middle of chain)  (periplasm)

3. Murein D,D-carboxypeptidase (murein5p3p) (periplasm), EC 3.4.16.4
   H2O + Two linked disacharide pentapeptide and tripeptide murein units (uncrosslinked, middle of chain) -> D-Alanine + Two linked disacharide tetrapeptide and tripeptide murein units (uncrosslinked, middle of chain)  (periplasm)
   Genes: E2348C_RS02800 or E2348C_RS18575 or E2348C_RS04230 or E2348C_RS11545

4. Murein L,D-carboxypeptidase (murein4p3p) (periplasm), EC 3.4.17.13
   H2O + Two linked disacharide tetrapeptide and tripeptide murein units (uncrosslinked, middle of chain) -> D-Alanine + Two linked disacharide tripeptide murein units (uncrosslinked, middle of chain)  (periplasm)

5. Murein crosslinking transpeptidase 1B:(A2pm->A2pm) (periplasm)
   Two linked disacharide pentapeptide murein units (uncrosslinked, middle of chain) -> D-Alanyl-D-alanine + Two disacharide linked murein units, pentapeptide corsslinked tripeptide (A2pm->A2pm) (middle of chain)  (periplasm)
   Genes: E2348C_RS00785 or E2348C_RS19535

6. Murein L,D-carboxypeptidase (murein5px3p) (periplasm), EC 3.4.17.13
   H2O + Two disacharide linked murein units, pentapeptide corsslinked tripeptide (A2pm->A2pm) (middle of chain) -> D-Alanyl-D-alanine + Two disacharide linked murein units, tripeptide crosslinked tripeptide (A2pm->A2pm) (middle of chain)  (periplasm)

7. Murein crosslinking transpeptidase 1A:(A2pm->D-ala) (periplasm)
   Two linked disacharide pentapeptide murein units (uncrosslinked, middle of chain) -> D-Alanine + Two disacharide linked murein units, pentapeptide crosslinked tetrapeptide (A2pm->D-ala) (middle of chain)  (periplasm)
   Genes: E2348C_RS00460 or E2348C_RS02815 or E2348C_RS00785 or E2348C_RS19535

8. Murein L,D-carboxypeptidase (murein5px4p) (periplasm), EC 3.4.17.13
   H2O + Two disacharide linked murein units, pentapeptide crosslinked tetrapeptide (A2pm->D-ala) (middle of chain) -> D-Alanyl-D-alanine + Two disacharide linked murein units, tripeptide crosslinked tetrapeptide (A2pm->D-ala) (middle of chain)  (periplasm)

9. Murein D,D-carboxypeptidase (murein5px4p) (periplasm), EC 3.4.16.4
   H2O + Two disacharide linked murein units, pentapeptide crosslinked tetrapeptide (A2pm->D-ala) (middle of chain) -> D-Alanine + Two disacharide linked murein units, tetrapeptide corsslinked tetrapeptide (A2pm->D-ala) (middle of chain)  (periplasm)
   Genes: E2348C_RS02800 or E2348C_RS18575 or E2348C_RS04230 or E2348C_RS11545

10. Murein D,D-carboxypeptidase (murein5p5p) (periplasm), EC 3.4.16.4
   H2O + Two linked disacharide pentapeptide murein units (uncrosslinked, middle of chain) -> D-Alanine + Two linked disacharide pentapeptide and tetrapeptide murein units (uncrosslinked, middle of chain)  (periplasm)
   Genes: E2348C_RS02800 or E2348C_RS18575 or E2348C_RS04230 or E2348C_RS11545

11. Murein D,D-carboxypeptidase (murein5p4p) (periplasm), EC 3.4.16.4
   H2O + Two linked disacharide pentapeptide and tetrapeptide murein units (uncrosslinked, middle of chain) -> D-Alanine + Two linked disacharide tetrapeptide murein units (uncrosslinked, middle of chain)  (periplasm)
   Genes: E2348C_RS02800 or E2348C_RS18575 or E2348C_RS04230 or E2348C_RS11545

12. Murein L,D-carboxypeptidase (murein4p4p) (periplasm), EC 3.4.17.13
   H2O + Two linked disacharide tetrapeptide murein units (uncrosslinked, middle of chain) -> D-Alanine + Two linked disacharide tetrapeptide and tripeptide murein units (uncrosslinked, middle of chain)  (periplasm)

13. Murein polymerizing transglycosylase 2 (three linked units)
   Two linked disacharide pentapeptide murein units (uncrosslinked, middle of chain) [periplasm] + Undecaprenyl-diphospho-N-acetylmuramoyl-(N-acetylglucosamine)-L-ala-D-glu-meso-2,6-diaminopimeloyl-D-ala-D-ala [cytosol] -> H+ [cytosol] + Three linked disacharide pentapeptide murein units (uncrosslinked, middle of chain) [periplasm] + Undecaprenyl diphosphate [cytosol]
   Genes: (E2348C_RS19535 and E2348C_RS06190) or (E2348C_RS00785 and E2348C_RS06190) or (E2348C_RS06190 and E2348C_RS15015)

14. Murein crosslinking transpeptidase 1A:(A2pm->D-ala) (periplasm)
   Three linked disacharide pentapeptide murein units (uncrosslinked, middle of chain) -> 2 D-Alanine + Three disacharide linked murein units (pentapeptide crosslinked tetrapeptide (A2pm->D-ala) tetrapeptide corsslinked tetrapeptide (A2pm->D-ala)) (middle of chain)  (periplasm)
   Genes: E2348C_RS00460 or E2348C_RS02815 or E2348C_RS19535 or E2348C_RS00785

15. Murein D,D-carboxypeptidase (murein5px4px4p) (periplasm), EC 3.4.16.4
   H2O + Three disacharide linked murein units (pentapeptide crosslinked tetrapeptide (A2pm->D-ala) tetrapeptide corsslinked tetrapeptide (A2pm->D-ala)) (middle of chain) -> D-Alanine + Three disacharide linked murein units (tetrapeptide crosslinked tetrapeptide (A2pm->D-ala) & tetrapeptide corsslinked tetrapeptide (A2pm->D-ala)) (middle of chain)  (periplasm)
   Genes: E2348C_RS02800 or E2348C_RS18575 or E2348C_RS04230 or E2348C_RS11545

Genes: E2348C_RS00785, E2348C_RS19535, E2348C_RS00460, E2348C_RS02815, E2348C_RS02800, E2348C_RS18575, E2348C_RS04230, E2348C_RS11545, E2348C_RS06190, E2348C_RS15015

Subsystem: Murein Biosynthesis